Regulon: nimR regulon
Organism: Escherichia coli str. K-12 substr. MG1655
Source: Abasy Atlas
Regulator gene: DNA-binding transcriptional repressor NimR

Repressed targets (2):
- nimR, DNA-binding transcriptional repressor NimR: strong evidence
- nimT, 2-nitroimidazole exporter: strong evidence
